L-lysine biosynthesis via DAP pathway in Xanthomonas campestris pv. campestris (strain B100)

Class: Amino-acid biosynthesis

Sub-pathway: (S)-tetrahydrodipicolinate from L-aspartate
Step 4 of 4: 4-hydroxy-tetrahydrodipicolinate reductase, gene dapB (xcc-b100_2128), UniProt B0RSP5, EC 1.17.1.8
  (S)-2,3,4,5-tetrahydrodipicolinate + NAD(+) + H2O = (2S,4S)-4-hydroxy-2,3,4,5-tetrahydrodipicolinate + NADH + H(+) [RHEA:35323]
  (S)-2,3,4,5-tetrahydrodipicolinate + NADP(+) + H2O = (2S,4S)-4-hydroxy-2,3,4,5-tetrahydrodipicolinate + NADPH + H(+) [RHEA:35331]
  Location: Cytoplasm
  Evidence for the pathway: by sequence model

Sub-pathway: LL-2,6-diaminopimelate from (S)-tetrahydrodipicolinate (succinylase route)
Step 3 of 3: Succinyl-diaminopimelate desuccinylase, gene dapE (xcc-b100_2910), UniProt B0RW53, EC 3.5.1.18
  N-succinyl-(2S,6S)-2,6-diaminopimelate + H2O = (2S,6S)-2,6-diaminopimelate + succinate [RHEA:22608]
  Cofactors: Zn(2+), Co(2+)
  Function: Catalyzes the hydrolysis of N-succinyl-L,L-diaminopimelic acid (SDAP), forming succinate and LL-2,6-diaminopimelate (DAP), an intermediate involved in the bacterial biosynthesis of lysine and meso-diaminopimelic acid, an essential component of bacterial cell walls.
  Evidence for the pathway: by sequence model

Sub-pathway: DL-2,6-diaminopimelate from LL-2,6-diaminopimelate
Step 1 of 1: Diaminopimelate epimerase, gene dapF (xcc-b100_0697), UniProt B0RNK1, EC 5.1.1.7
  (2S,6S)-2,6-diaminopimelate = meso-2,6-diaminopimelate [RHEA:15393]
  Location: Cytoplasm
  Function: Catalyzes the stereoinversion of LL-2,6-diaminopimelate (L,L-DAP) to meso-diaminopimelate (meso-DAP), a precursor of L-lysine and an essential component of the bacterial peptidoglycan.
  Evidence for the pathway: by sequence model
